Mitochondria and the NLRP3 Inflammasome in Alcoholic and Nonalcoholic Steatohepatitis
Mitochondria and the NLRP3 Inflammasome in Alcoholic and Nonalcoholic Steatohepatitis. Sandra Torres, et al. Cells. 2022 May;11(9):1475. PMC9105698, F1

Scheme of the pathways associated with NRLP3 inflammasome activation and mitochondrial dysfunction. PAMPs and DAMPs are recognized by TLR, as priming signal, and activate NF-κB signaling pathway, promoting the transcription of pro-IL-1β and NLRP3, while an activation signal initiates the formation of NLRP3/ASC/pro-caspase-1 complex. Subsequently, the active form of caspase-1 cleaves pro-IL-1β to mature IL-1β and GSDMD into a N-terminal fragment (N-GSDMD). N-GSDMD produces pores in the membrane, allowing the release of IL-1β into the extracellular space. The mechanisms involved in NLRP3 activation include: the destabilization of the ion outflow (K+ efflux/Ca2+ influx) creating holes in the cell membrane; the release of ROS by damaged mitochondria produced by excessive electron flow; an inhibited mitophagy and mtDNA oxidation; and the release of cathepsins by damaged lysosomes. The NLRP3 inflammasome complex activation is located in MAMs, where cardiolipin translocation and Ca2+ influx by VDAC occurs, and facilitates the assembly of the NLRP3 inflammasome. ASC, adaptor apoptosis speck protein; DAMPS, damage-associated molecular patterns; GSDMD, gasdermin D; IL-1β, interleukin-1β; MAM, mitochondria-associated membranes; NF-kB, nuclear factor kappa B; NLRP3, NLR family pyrin domain containing 3; PAMPs, pathogen-associated molecular patterns; ROS, reactive oxygen species; TLR, toll-like receptor.

Text mining of the figure suggests these Homo sapiens genes: TLR1, TLR2, TLR3, TLR4, TLR5, TLR6, TLR7, TLR8, TLR9, TLR10, NFKB1, STS, PYCARD, NLRP3, IL18, GSDMD, SGCG, CTSA, CTSB, CTSC, CTSD, CTSE, CTSF, CTSG, CTSH, CTSK, CTSL, CTSO, CTSS, CTSV, CTSW, CTSZ
